Curated chemical-gene interactions, Comparative Toxicogenomics Database
Organism: Rattus norvegicus

The compound results in increased expression of mRNA:
- Acp5, Ctsk, Mmp13 (PMID 14527964)

The compound results in decreased expression of protein:
- Npy, Vip (PMID 14527964)
- Th (PMID 9460767)

The compound affects the expression of protein:
- Acp5, Ctsk (PMID 14527964)

Interactions in context:
- the compound inhibits the reaction [Benzo(a)pyrene results in increased activity of CYP1A2 protein] (PMID 16510159)

Effects on cell and tissue processes:
- the compound results in decreased electron transport chain (PMID 2990489)
- Cimetidine inhibits the reaction [the compound results in decreased regulation of blood pressure], in Blood Vessels (PMID 2862255)
- the compound affects the reaction [Clonidine affects regulation of blood pressure], in Cardiovascular System (PMID 1171051)
- [the compound co-treated with Hydralazine] inhibits the reaction [Dinoprostone results in decreased regulation of blood pressure], in Cardiovascular System (PMID 4451765)
- [the compound co-treated with Hydralazine] results in decreased regulation of blood pressure, in Cardiovascular System (PMID 4451765)
- the compound inhibits the reaction [Nicotine results in decreased regulation of blood pressure], in Kidney, Blood Vessels (PMID 18533147)
- the compound results in decreased regulation of blood pressure, in Cardiovascular System (PMID 6998684)
- the compound results in decreased regulation of blood pressure, in Blood Vessels (PMID 2862255)
- Amphetamine inhibits the reaction [the compound results in decreased vasoconstriction], in Mesentery (PMID 5441791)
- the compound results in decreased vasoconstriction, in Mesentery (PMID 5441791)
- the compound inhibits the reaction [Nicotine results in increased vasodilation], in Mesenteric Arteries (PMID 10882393)
- the compound results in decreased vasodilation, in Muscle, Skeletal, Blood Vessels (PMID 3598052)

Compound: Guanethidine (MeSH D006145)
